Operon: pepN
Organism: Escherichia coli K-12 MG1655
Source: RegulonDB 14.5
Location: 990622-993234, forward strand
Promoter sequences: the transcription start is the capital letter

Genes in order:
1. pepN (b0932): aminopeptidase N

Transcription units:
- pepN, from promoter pepNp, start -31 from pepN, sequence tacctgaaaagatgaagattctgcatagcgcgatttacgcaacaggaatagactgaacacCagactctataaaagatgcta. Weak evidence.
